# dephospho-CoA nucleotidohydrolase
KEGG reaction R03036

Equation:
Dephospho-CoA + H2O <=> Pantetheine 4'-phosphate + AMP

Compounds:
- H2O (C00001, H2O)
- AMP (C00020, C10H14N5O7P)
- Dephospho-CoA (C00882, C21H35N7O13P2S)
- Pantetheine 4'-phosphate (C01134, C11H23N2O7PS)

Substrate-product pairs:
- AMP / Dephospho-CoA (RC00002)
- Dephospho-CoA / Pantetheine 4'-phosphate (RC00002)

Pathways:
- Pantothenate and CoA biosynthesis (map00770)
- Metabolic pathways (map01100)

Enzymes:
- 3.6.1.20 5'-acylphosphoadenosine hydrolase (EC 3.6.1.9)

Orthologs:
- ectonucleotide pyrophosphatase/phosphodiesterase family member 1/3 (ENPP1_3, CD203, K01513): human ENPP1, ENPP3; Arabidopsis AT4G29680
- nucleoside triphosphate diphosphatase (mazG, K04765): E. coli mazG
